MNXR133118: lignin peroxidase

Reaction: guaiacol (MNXM731226) + H2O2 (MNXM732620) = Acceptor (MNXM8975) + 2 H2O (WATER)
Not balanced or not checked.
Compounds:
- guaiacol (MNXM731226; chebi:28591), C7H8O2, charge 0, SMILES COC1=CC=CC=C1O
- H2O2 (MNXM732620; chebi:16240), H2O2, charge 0, SMILES [H]OO[H]
- Acceptor (MNXM8975; keggC:C00028)
- H2O (WATER; mnx:WATER), H2O, charge 0, SMILES [H]O[H]
EC numbers: 1.11.1.14 (lignin peroxidase); 1.11.1.7 (peroxidase)

The same reaction in each source database:
- SABIO-RK 7004: H2O2 + Guaiacol = 2 H2O + Oxidized donor
